# H2BS1
Type: protein
Organism: Homo sapiens
Identifier: P57053
Protein name: Histone H2B type F-S

Curated causal relations that act on it:
1. SLBP (Histone RNA hairpin-binding protein) increases the expression of H2BS1 by translation regulation.
  Evidence (PMID 19155325; Homo sapiens, U2-OS cell): Synthesis of mature histone mRNA requires only a single processing reaction: an endonucleolytic cleavage between a conserved stem-loop and a purine-rich downstream element to form the 3' end. The stem-loop binding protein (SLBP) is required for processing, and following processing, histone mRNA is transported to the cytoplasm, where SLBP participates in translation of the histone mRNA We used radiolabeled probes generated by PCR targeting the open reading frame (ORF) to detect histones H2A, H2B, H3, H4, and H1 and used 7SK snRNA as a loading control (Fig. 2A). The abundance of histone H2A, H2B, H3, and H4 mRNAs is reduced to 37% to 70% of control levels in the SLBP knockdown cells when compared to the C2 control.
2. MSL acetyltransferase (complex: MSL1, MSL3, KAT8, MSL2) down-regulates the activity of H2BS1 by monoubiquitination at Lys35 (RKRKRSRkESYSVYV).
  Evidence (PMID 21726816; Homo sapiens): MSL1/2 ubiquitylates histone H2B on K 34. Importantly, only mono-ubiquitylation of H2B by MSL1/2 was detected in cells (data not shown), suggesting that MSL1/2, like RNF20/RNF40, was mainly a mono-ubiquitylase under physiological conditions.the MOF-MSL complex functions to promote both H4 K16ac and H2B K34ub. H2B K34ub, in turn, promotes H2B K120ub, H3 K4me3 and K79me2 to facilitate transcription elongation.